MNXR136886: 2enoyl-acp reductase (c14:0)

Reaction: NADH + (2E)-tetradecenoyl-CoA = myristoyl-[acyl-carrier protein] + NAD(+)
Not balanced or not checked.
Compounds:
- NADH (MNXM10; chebi:57945), C21H27N7O14P2, charge -2, SMILES NC(=O)C1=CN([C@@H]2O[C@H](COP(=O)([O-])OP(=O)([O-])OC[C@H]3O[C@@H](N4C=NC5=C4N=CN=C5N)[C@H](O)[C@@H]3O)[C@@H](O)[C@H]2O)C=CC1
- (2E)-tetradecenoyl-CoA (MNXM1104173; chebi:61405), C35H56N7O17P3S, charge -4, SMILES CCCCCCCCCCC/C=C/C(=O)SCCNC(=O)CCNC(=O)[C@H](O)C(C)(C)COP(=O)([O-])OP(=O)([O-])OC[C@H]1O[C@@H](N2C=NC3=C2N=CN=C3N)[C@H](O)[C@@H]1OP(=O)([O-])[O-]
- myristoyl-[acyl-carrier protein] (MNXM728548; chebi:50651), C14H27OS*, charge 0, SMILES [*]SC(=O)CCCCCCCCCCCCC
- NAD(+) (MNXM8; chebi:57540), C21H26N7O14P2, charge -1, SMILES NC(=O)C1=CC=C[N+]([C@@H]2O[C@H](COP(=O)([O-])OP(=O)([O-])OC[C@H]3O[C@@H](N4C=NC5=C4N=CN=C5N)[C@H](O)[C@@H]3O)[C@@H](O)[C@H]2O)=C1

The same reaction in each source database:
- ModelSEED rxn12309 (2enoyl-acp reductase (c14:0); C14:0-2ENOYLACP-REDUCTASE-RXN): NADH + (2E)-Tetradecenoyl-CoA = NAD + Myristoyl-ACP
